SLC16A2 mutation
KEGG variant 6567v1, Homo sapiens
Type: Loss of function
Gene: SLC16A2  monocarboxylate transporter 8

Variations:
- mutations; OmimVar: 300095

Networks:
- TRH-TSH-TH signaling (nt06322)

Diseases:
- Allan-Herndon-Dudley syndrome (H00650)

References:
- Yamamoto T et al. SLC16A2 mutations in two Japanese patients with Allan-Herndon-Dudley syndrome. Hum Genome Var 1:14010 (2014) doi:10.1038/hgv.2014.10
- Dumitrescu AM and Refetoff S. Impaired Sensitivity to Thyroid Hormone: Defects of Transport, Metabolism and Action Endotext (2000)
- Novara F et al. Clinical and Molecular Characteristics of SLC16A2 (MCT8) Mutations in Three Families with the Allan-Herndon-Dudley Syndrome. Hum Mutat 38:260-264 (2017) doi:10.1002/humu.23140
